Murein Biosynthesis in Escherichia coli str. K-12 substr. MG1655
Subsystem of iAF1260, a genome-scale metabolic model of Escherichia coli str. K-12 substr. MG1655. It holds 15 reactions and 9 genes.

1. Murein polymerizing transglycosylase
   2 Undecaprenyl-diphospho-N-acetylmuramoyl-(N-acetylglucosamine)-L-ala-D-glu-meso-2,6-diaminopimeloyl-D-ala-D-ala [cytosol] => 2 H+ [cytosol] + Two linked disacharide pentapeptide murein units (uncrosslinked, middle of chain) [periplasm] + 2 Undecaprenyl diphosphate [cytosol]
   Genes: mrcB [b0149] or pbpC [b2519] or mrcA [b3396]

2. Murein crosslinking transpeptidase 1A:(A2pm->D-ala) (periplasm)
   Two linked disacharide pentapeptide murein units (uncrosslinked, middle of chain) => D-Alanine + Two disacharide linked murein units, pentapeptide crosslinked tetrapeptide (A2pm->D-ala) (middle of chain)  (periplasm)
   Genes: mrdA [b0635] or mrcA [b3396] or mrcB [b0149] or ftsI [b0084]

3. Murein D,D-carboxypeptidase (murein5px4p) (periplasm), EC 3.4.16.4
   H2O + Two disacharide linked murein units, pentapeptide crosslinked tetrapeptide (A2pm->D-ala) (middle of chain) => D-Alanine + Two disacharide linked murein units, tetrapeptide corsslinked tetrapeptide (A2pm->D-ala) (middle of chain)  (periplasm)
   Genes: dacB [b3182] or dacA [b0632] or dacD [b2010] or dacC [b0839]

4. Murein L,D-carboxypeptidase (murein5px4p) (periplasm), EC 3.4.17.13
   H2O + Two disacharide linked murein units, pentapeptide crosslinked tetrapeptide (A2pm->D-ala) (middle of chain) => D-Alanyl-D-alanine + Two disacharide linked murein units, tripeptide crosslinked tetrapeptide (A2pm->D-ala) (middle of chain)  (periplasm)

5. Murein crosslinking transpeptidase 1B:(A2pm->A2pm) (periplasm)
   Two linked disacharide pentapeptide murein units (uncrosslinked, middle of chain) => D-Alanyl-D-alanine + Two disacharide linked murein units, pentapeptide corsslinked tripeptide (A2pm->A2pm) (middle of chain)  (periplasm)
   Genes: mrcB [b0149] or mrcA [b3396]

6. Murein L,D-carboxypeptidase (murein5px3p) (periplasm), EC 3.4.17.13
   H2O + Two disacharide linked murein units, pentapeptide corsslinked tripeptide (A2pm->A2pm) (middle of chain) => D-Alanyl-D-alanine + Two disacharide linked murein units, tripeptide crosslinked tripeptide (A2pm->A2pm) (middle of chain)  (periplasm)

7. Murein D,D-carboxypeptidase (murein5p5p) (periplasm), EC 3.4.16.4
   H2O + Two linked disacharide pentapeptide murein units (uncrosslinked, middle of chain) => D-Alanine + Two linked disacharide pentapeptide and tetrapeptide murein units (uncrosslinked, middle of chain)  (periplasm)
   Genes: dacB [b3182] or dacA [b0632] or dacC [b0839] or dacD [b2010]

8. Murein D,D-carboxypeptidase (murein5p4p) (periplasm), EC 3.4.16.4
   H2O + Two linked disacharide pentapeptide and tetrapeptide murein units (uncrosslinked, middle of chain) => D-Alanine + Two linked disacharide tetrapeptide murein units (uncrosslinked, middle of chain)  (periplasm)
   Genes: dacA [b0632] or dacD [b2010] or dacC [b0839] or dacB [b3182]

9. Murein L,D-carboxypeptidase (murein4p4p) (periplasm), EC 3.4.17.13
   H2O + Two linked disacharide tetrapeptide murein units (uncrosslinked, middle of chain) => D-Alanine + Two linked disacharide tetrapeptide and tripeptide murein units (uncrosslinked, middle of chain)  (periplasm)

10. Murein L,D-carboxypeptidase (murein4p3p) (periplasm), EC 3.4.17.13
   H2O + Two linked disacharide tetrapeptide and tripeptide murein units (uncrosslinked, middle of chain) => D-Alanine + Two linked disacharide tripeptide murein units (uncrosslinked, middle of chain)  (periplasm)

11. Murein L,D-carboxypeptidase (murein5p5p) (periplasm), EC 3.4.17.13
   H2O + Two linked disacharide pentapeptide murein units (uncrosslinked, middle of chain) => D-Alanyl-D-alanine + Two linked disacharide pentapeptide and tripeptide murein units (uncrosslinked, middle of chain)  (periplasm)

12. Murein D,D-carboxypeptidase (murein5p3p) (periplasm), EC 3.4.16.4
   H2O + Two linked disacharide pentapeptide and tripeptide murein units (uncrosslinked, middle of chain) => D-Alanine + Two linked disacharide tetrapeptide and tripeptide murein units (uncrosslinked, middle of chain)  (periplasm)
   Genes: dacB [b3182] or dacD [b2010] or dacC [b0839] or dacA [b0632]

13. Murein polymerizing transglycosylase 2 (three linked units)
   Two linked disacharide pentapeptide murein units (uncrosslinked, middle of chain) [periplasm] + Undecaprenyl-diphospho-N-acetylmuramoyl-(N-acetylglucosamine)-L-ala-D-glu-meso-2,6-diaminopimeloyl-D-ala-D-ala [cytosol] => H+ [cytosol] + Three linked disacharide pentapeptide murein units (uncrosslinked, middle of chain) [periplasm] + Undecaprenyl diphosphate [cytosol]
   Genes: mrcA [b3396] or mrcB [b0149] or pbpC [b2519]

14. Murein crosslinking transpeptidase 1A:(A2pm->D-ala) (periplasm)
   Three linked disacharide pentapeptide murein units (uncrosslinked, middle of chain) => 2 D-Alanine + Three disacharide linked murein units (pentapeptide crosslinked tetrapeptide (A2pm->D-ala) tetrapeptide corsslinked tetrapeptide (A2pm->D-ala)) (middle of chain)  (periplasm)
   Genes: ftsI [b0084] or mrcB [b0149] or mrcA [b3396] or mrdA [b0635]

15. Murein D,D-carboxypeptidase (murein5px4px4p) (periplasm), EC 3.4.16.4
   H2O + Three disacharide linked murein units (pentapeptide crosslinked tetrapeptide (A2pm->D-ala) tetrapeptide corsslinked tetrapeptide (A2pm->D-ala)) (middle of chain) => D-Alanine + Three disacharide linked murein units (tetrapeptide crosslinked tetrapeptide (A2pm->D-ala) & tetrapeptide corsslinked tetrapeptide (A2pm->D-ala)) (middle of chain)  (periplasm)
   Genes: dacB [b3182] or dacA [b0632] or dacD [b2010] or dacC [b0839]